Pathway figure: The P2Y2 receptor mediates uptake of matrix-retained and aggregated low density lipoprotein in primary vascular smooth muscle cells
Paper: The P2Y2 receptor mediates uptake of matrix-retained and aggregated low density lipoprotein in primary vascular smooth muscle cells. Tixieanna Dissmore, et al. Atherosclerosis. ;252:128-135. PMC5060008, F9
Possible Homo sapiens genes, matched automatically to the figure's text: ACTC1, ACTG1, ACTG2, FLNA, ACTB, ACTA2, ACTA1

Caption: Diagram represents a proposed mechanism for P2Y2R-mediated uptake of agLDL in VSMCs and possible cross-talk between LRP1 and the P2Y2R. The LRP1 extracellular binding domain indicates binding of apo-E ligand (L). In vitro studies show that Apo E binding inhibits platelet-derived growth factor-induced migration and proliferation in smooth muscle cells (Boucher et al., 2003). We predict the existence of a regulatory element within the LRP1 promoter that is responsive to P2Y2R activation. We propose that LRP1 associates with the P2Y2R (dashed line) possibly via a phosphorylated residue in the C-terminus of the P2Y2R or through binding of LRP1 to P2Y2R-associated FLN-A and/or other cytoskeletal proteins. GTP indicates the activated state of the G protein-coupled P2Y2R.
